SH3KBP1-binding protein 1
KEGG ortholog K21953
Symbol: SHKBP1

Genes in model organisms:
Homo sapiens (human): SHKBP1
Mus musculus (house mouse): Shkbp1
Rattus norvegicus (rat): Shkbp1
